Emerging Role of ERBB2 in Targeted Therapy for Metastatic Colorectal Cancer: Signaling Pathways to Therapeutic Strategies
Emerging Role of ERBB2 in Targeted Therapy for Metastatic Colorectal Cancer: Signaling Pathways to Therapeutic Strategies. Nannan Wang, et al. Cancers (Basel). 2022 Oct;14(20):5160. PMC9600272, F1

Molecular structure of the ERBB2/HER2 receptor and the mechanism of action of novel therapeutic agents. (a) Monoclonal antibodies that target binding to the extracellular structural domain of HER2, including single-epitope monoclonal antibodies (trastuzumab, pertuzumab) and bispecific HER2 antibodies (ZW25, ZW49). The antitumor effects of these drugs are mediated through a variety of mechanisms: inhibition of downstream signaling pathways, involvement in antibody-dependent cellular cytotoxicity or inhibition of receptor dimerization. (b) Antibody-drug conjugates targeting HER2, such as trastuzumab emtansine and trastuzumab deruxtecan, release and deliver cytotoxic drugs while binding antibodies and thus exert anti-tumor effects. (c) Small molecule inhibitors, such as neratinib and tucatinib, inhibit activation of the PI3K pathway by binding to the tyrosine-kinase domain of the HER2 receptor. (d,e) HER2-targeted immunotherapies, such as HER2-specific chimeric antigen receptor immune cells or modified oncolytic virus, enhance immune cell activity and stimulate anti-tumor immune responses. (f) Tumor-targeting nanoparticles, such as nanodelivery systems with internal encapsulation of tamoxifen and external loading of anti-HER2 antibodies, can efficiently kill HER2 overexpressing breast cancer cells by penetrating the tumor microenvironment.
